Alcohol dehydrogenase 4 (ADH4, UniProt P08319)

Organism: Homo sapiens
Cofactors: 4 Zinc
EC: 1.1.1.1
Copies in the complex: 2

Reactions catalysed:
Aldophosphamide => Alcophosphamide